Class: protein

Ligands:
1. indolmycin (pIC50 5.8; plasmodium falciparum 3d7; SYBR Green susceptibility assay determined 96 hrs after drug treatment; PMID 27277538)

Target: Plasmodium falciparum tryptophanyl-tRNA synthetase
Family: Aminoacyl-tRNA synthetases